candicidin biosynthesis

Source: MetaCyc pathway diagram

Processes:
1. ATP + 4-aminobenzoate + coenzyme A => phosphate + 4-aminobenzoyl-CoA + ADP
   catalysed by: FscA
2. a [carboxyl-carrier protein dimer]-N6-carboxybiotinyl-L-lysine + acetyl-CoA => a [biotin carboxyl-carrier-protein dimer]-N6-biotinyl-L-lysine + malonyl-CoA
   catalysed by: acetyl-CoA carboxyltransferase (AccD, AccA); acetyl-CoA carboxyltransferase (acetyl-CoA carboxyltransferase β subunit, At2g38040); acetyl-CoA carboxylase 1; acetyl-CoA carboxyltransferase (AccA, AccD) (inhibited by dethiobiotin, an acyl-[acyl-carrier protein], moiramide B, a pyrrolidine dione); acyl CoA carboxylase (AccB, PccB, AccC) (needs or is activated by Mg2+) (inhibited by coenzyme A, succinyl-CoA, (R)-methylmalonyl-CoA, malonyl-CoA); acyl CoA carboxylase holoenzyme (acyl CoA carboxylase biotin carboxyl carrier protein subunit, acyl CoA carboxylase biotin carboxylase subunit, acyl CoA carboxylase carboxyltransferase subunit); acetyl-/propionyl-coenzyme A carboxylase (AccA3, AccD6); acetyl-CoA carboxylase 2
3. 47 H+ + 4 (S)-methylmalonyl-CoA + 28 NADPH + malonyl-CoA + 4-aminobenzoyl-CoA => 28 NADP+ + 20 coenzyme A + candicinolide + CO2 + H2O
   catalysed by: candicidin polyketide synthase complex (FscA, FscE, FscB, FscF, FscD, CanT, FscC)
4. candicinolide + 2 O2 + NADPH => 18-carboxy candicinolide + NADP+ + 2 H2O
   catalysed by: FscP
5. O2 + A(H2) + 18-carboxy candicinolide => H2O + demycosaminyl-candicidin III + A
   catalysed by: FscO
6. GDP-mycosamine + demycosaminyl-candicidin III => H+ + candicidin III + GDP
   catalysed by: CanG

Identifier: PWY-6722
